# Sauraur_010100012409 regulon

Organism: Staphylococcus aureus subsp. aureus USA300_TCH1516
Source: Abasy Atlas

Targets (4):
- lrgB (USA300HOU_0274), antiholin-like protein LrgB
- lrgA (USA300HOU_0273), murein hydrolase regulator LrgA
- Sauraur_010100012414, murein hydrolase regulator LrgA
- Sauraur_010100012419, murein hydrolase regulator LrgB
